# TRC093 Drug Metabolism (SMP0128034)

Organism: Homo sapiens
Category: Metabolite Pathway / Metabolic

## Compounds and other labels in the diagram
Amino acids; Protein